HNRNPA3: innate immunity interactions
Curated in InnateDB. Organism: Homo sapiens.

EEB physically associates with HNRNPA3 (physical association). anti bait coimmunoprecipitation, epithelial cell, prostate gland, PMID 24457600
RNF2 (RING1B) physically associates with HNRNPA3 (physical association). anti bait coimmunoprecipitation, epithelial cell, prostate gland, PMID 24457600